Reaction: H(+) (MNXM1) [side 1] + ADP (MNXM40333) [side 1] + Phosphatidylglycerol (ditetradecanoyl, n-C14:0) (MNXM737417) [side 2] + phosphate (MNXM9) [side 1] = ATP (MNXM3) [side 1] + Phosphatidylglycerol (ditetradecanoyl, n-C14:0) (MNXM737417) [side 1] + H2O (WATER) [side 1]
Mass and charge balanced. Transport between compartments.
Compounds:
- H(+) (MNXM1; mnx:PROTON), H, charge 1, SMILES [H+]
- ADP (MNXM40333; chebi:456216), C10H12N5O10P2, charge -3, SMILES NC1=NC=NC2=C1N=CN2[C@@H]1O[C@H](COP(=O)([O-])OP(=O)([O-])[O-])[C@@H](O)[C@H]1O
- Phosphatidylglycerol (ditetradecanoyl, n-C14:0) (MNXM737417; biggM:pg140), C34H66O10P, charge -1, SMILES CCCCCCCCCCCCCC(=O)OCC(COP(=O)([O-])OCC(O)CO)OC(=O)CCCCCCCCCCCCC
- phosphate (MNXM9; chebi:43474), HO4P, charge -2, SMILES [H]OP(=O)([O-])[O-]
- ATP (MNXM3; chebi:30616), C10H12N5O13P3, charge -4, SMILES NC1=NC=NC2=C1N=CN2[C@@H]1O[C@H](COP(=O)([O-])OP(=O)([O-])OP(=O)([O-])[O-])[C@@H](O)[C@H]1O
- H2O (WATER; mnx:WATER), H2O, charge 0, SMILES [H]O[H]

The same reaction in each source database:
- BiGG: ADP C10H12N5O10P2 [cytosol] + H+ [cytosol] + Phosphate [cytosol] + Phosphatidylglycerol (ditetradecanoyl, n-C14:0) [periplasm] = ATP C10H12N5O13P3 [cytosol] + H2O H2O [cytosol] + Phosphatidylglycerol (ditetradecanoyl, n-C14:0) [cytosol]

Names: Phosphatidylglycerol transport via ABC system (n-C14:0, periplasm)

Source identifiers: BiGG PG140abcpp
MetaNetX MNXR102517
